Caption: Central roles for BDNF in the beneficial effects of exercise, dietary energy restriction and cognitive challenges on brain health. Vigorous intermittent exercise, energy restriction and cognitive challenges activate excitatory neuronal circuits that employ glutamate at their synapses. Glutamate receptor activation results in calcium influx and activation of calcium/calmodulin (CaM)-dependent kinases. CaM kinases can stimulate local translation of BDNF mRNA in dendrites, and can also activate the transcription factor CREB which induces the expression of the Bdnf gene. BDNF activates high affinity receptors (trkB) in both the neuron in which it is produced and in adjacent neurons. Activated trkB engages the PI3 kinase–Akt kinase pathway which up-regulates the production of the indicated proteins involved in neuroplasticity (synaptic plasticity and neurogenesis) and neuroprotection. BDNF-independent adaptive stress response signaling pathways are also activated by exercise, energy restriction and cognitive challenges.
Paper: ACTIVITY-DEPENDENT, STRESS-RESPONSIVE BDNF SIGNALING AND THE QUEST FOR OPTIMAL BRAIN HEALTH AND RESILIENCE THROUGHOUT THE LIFESPAN. S. M. Rothman, et al. Neuroscience. ;239:228-240. PMC3629379, Fig. 1
Pathway figure: Central roles for BDNF in the beneficial effects of exercise, dietary energy restriction and cognitive challenges on brain health
